Pathway figure: Heme-dependent feedback inhibition of ALAS in the heme biosynthetic pathway
Paper: Heme-dependent Inactivation of 5-Aminolevulinate Synthase from Caulobacter crescentus. Hiroko Ikushiro, et al. Sci Rep. 2018;8:14228. PMC6154995, F7
Automatic matches of the figure's words to Homo sapiens gene names (unchecked): UROS, UROD, FECH, CPO

Caption: Heme-dependent feedback inhibition of ALAS in the heme biosynthetic pathway. (A) In the mammal cells, heme primarily regulates ALAS1 by inhibiting its mRNA expression and translation and by blocking the translocation of ALAS1 precursor protein into the mitochondria. Heme promotes the degradation of ALAS1 protein in mitochondria. (B) The heme biosynthesis in C. crescentus is negatively regulated via inactivation of cALAS by direct heme binding, where the excess free heme directly binds to each subunit of cALAS homodimer in one-to-one stoichiometry to releases an essential coenzyme PLP and is inactivated quickly, thus providing a mechanism for bacteria to react to the toxic unbound tetrapyrrole products. Abbreviations: PBG; porphobilinogen, HMB; hydroxymethylbilane, URO III; uroporphyrinogen III, CPP III; coproporphyrinogen III, CPPIX; coproporphyrinogen IX, PPIX; protoporphyrinogen IX, PBGS; porphobilinogen synthase, PBGD; porphobilinogen deaminase, UROS; uroporphyrinogen III synthase, UROD; uroporphyrinogen III decarboxylase, CPO; coproporphyrinogen III oxidase, PPO; protoporphyrinogen IX oxidase, FECH; ferrochelatase.
